NrtR regulon
Herpetosiphon aurantiacus ATCC 23779, RegPrecise 3

Biological process: NAD biosynthesis
Effector: Adenosine diphosphate ribose
Regulator family: NrtR
Regulator locus tag: Haur_4290
Regulog: NrtR - Chloroflexia
Regulator type: Transcription factor
Regulation mode: repressor
Size: 8 genes in 4 operons
Method: comparative genomics reconstruction; positions are relative to the first gene's start codon

Regulated operons:
Operon pncB-nadC
  Site: TTAGTGTATTATAGACACTAA at -54 (score 5.9)
  pncB (Haur_3381): Nicotinate phosphoribosyltransferase (EC 2.4.2.11)
  nadC (Haur_3382): Quinolinate phosphoribosyltransferase (EC 2.4.2.19)
Operon nadD-nadB
  Sites: TTAGTGTGATATTGACAAAAA at -83 (score 5.7); TTGGTGTCATATTGACTATTA at -35 (score 5.2)
  nadD (Haur_2310): Nicotinate-nucleotide adenylyltransferase (EC 2.7.7.18)
  nadB (Haur_2309): L-aspartate oxidase (EC 1.4.3.16)
Operon nadA
  Sites: AAATTGTCATCTTGACACTAC at -136 (score 5.5); ATTGTGTTAGAATGACATTAT at -110 (score 5.4); ATAGTGTCAAAATGACACTTA at -49 (score 6.2)
  nadA (Haur_1289): Quinolinate synthetase (EC 4.1.99.-)
Operon nrtR-nadE-pncA
  Site: TTTGTGTCATAATAACACTAT at -32 (score 6)
  nrtR (Haur_4290): Nudix-related transcriptional regulator NrtR
  nadE (Haur_4289): NAD synthetase (EC 6.3.1.5)
  pncA (Haur_4288): Nicotinamidase (EC 3.5.1.19)
